Two-component system signal transduction pathway in Arabidopsis
The Interaction Network and Signaling Specificity of Two-Component System in Arabidopsis. Ruxue Huo, et al. Int J Mol Sci. 2020 Jul;21(14):4898. PMC7402358, F1

Model for two-component system signal transduction pathway in Arabidopsis. Signal perception induces autophosphorylation of the conserved histidine residue (H) in the histidine kinase (HK) domain of AHKs localized in the PM or ER. Then the phosphoryl group (P) is subsequently transferred to a conserved aspartate residue (D) of the C-terminal receiver domain. AHP proteins accept the signal from AHKs, and transfer the phosphoryl group to the ARR-A or ARR-B. AHP6 lacks the conserved histidine residue and negatively regulate phosphate transfer process. ARR-B are transcription factors which could positively regulate downstream targets while ARR-A negatively regulate ARR-B expressions. As a parallel branch, AHP proteins may also transfer the phosphoryl group to another transcription factors, cytokinin response factors (CRFs). Upon phosphorylation, CRFs shuttle from cytosol to the nucleus and regulate downstream targets. CRFs and Type-B ARRs share some common targets while also having their own specific targets. Cytokinin and ethylene are indicated by red dot and yellow diamond, respectively. PUPs (purine permeases) and ENTs (equilibrative nucleotide transporters) are cytokinin transporters. Figure indicates a whole cell. ER, endoplasmic reticulum; PM, plasma membrane; H, histidine residue; D, aspartate residue; P, phosphoryl group; ARR-A, Type A ARRs; ARR-B, Type B ARRs.

Possible Homo sapiens genes, matched automatically to the figure's text: HK2, HK3, HK1, CSNK2A1, OSR1, KRT5, CDKN2B, MRPL28, SUB1, NXT1, H3P9, MPEG1, DEFA3, HOGA1, DEFA1, CBX5, DEFA1B, DEFA4, ARRB1, ARRB2, UBR5
